NrdR regulon
Marinomonas sp. MWYL1, RegPrecise 3

Biological process: Deoxyribonucleotide biosynthesis
Effector: Deoxyribonucleotides
Regulator family: NrdR
Regulator locus tag: Mmwyl1_4051
Regulog: NrdR - Oceanospirillales/Alteromonadales
Regulator type: Transcription factor
Regulation mode: repressor
Size: 3 genes in 1 operons
Method: comparative genomics reconstruction; positions are relative to the first gene's start codon

Regulated operons:
- nrdA-nrdB-yfaE. Sites: ACACTACATATAGTGT at -87 (score 5.6); ACACTACATACAGTAA at -55 (score 4.6). Genes: nrdA (Mmwyl1_2996): Ribonucleotide reductase of class Ia (aerobic), alpha subunit (EC 1.17.4.1); nrdB (Mmwyl1_2997): Ribonucleotide reductase of class Ia (aerobic), beta subunit (EC 1.17.4.1); yfaE (Mmwyl1_2998): Ferredoxin.
